nr4a2a (ZFIN:ZDB-GENE-990415-184)
GO-CAM causal activity model. Organism: Danio rerio.

Annotated activities:
- nr4a2a acts causally upstream of or within central nervous system neuron differentiation [genetic interaction: PMID 18822380]
- nr4a2a acts causally upstream of or within neutrophil homeostasis [genetic interaction: PMID 28637666]
- nr4a2a acts causally upstream of or within central nervous system neuron development [mutant phenotype: PMID 18053265]
- nr4a2a acts causally upstream of or within dopaminergic neuron differentiation [genetic interaction: PMID 22898306]
- nr4a2a acts causally upstream of or within forebrain neuron development [mutant phenotype: PMID 18638558]